SLC25A45 mediates mitochondrial uptake of methylated lysine for carnitine biosynthesis (Human).
GO-CAM causal activity model. Organism: Homo sapiens.

Activities:
1. N(6),N(6),N(6)-trimethyl-L-lysine transmembrane transporter activity, enabled by SLC25A45 [direct assay: PMID 41075794]
   N(6),N(6),N(6)-trimethyl-L-lysine zwitterion (located in cytoplasm) => N(6),N(6),N(6)-trimethyl-L-lysine zwitterion (located in mitochondrial matrix) [PMID 41075794]
   occurs in: mitochondrial inner membrane [PMID 41075794]
   part of: carnitine biosynthetic process [PMID 41075794]
2. trimethyllysine dioxygenase activity, enabled by TMLHE [direct assay: PMID 27965989]
   N(6),N(6),N(6)-trimethyl-L-lysine zwitterion (located in mitochondrial matrix) => (3S)-3-hydroxy-N(6),N(6),N(6)-trimethyl-L-lysine(1+) [PMID 27965989]
   occurs in: mitochondrial matrix [PMID 15754339]
   part of: carnitine biosynthetic process [PMID 27965989]
3. hydroxytrimethyllysine aldolase activity, enabled by SHMT1 [direct assay: PMID 38615009]
   (3S)-3-hydroxy-N(6),N(6),N(6)-trimethyl-L-lysine(1+) => 4-trimethylammoniobutanal [PMID 38615009]
   occurs in: cytosol [PMID 17482557]
   part of: carnitine biosynthetic process [PMID 38615009]
4. 4-trimethylammoniobutyraldehyde dehydrogenase (NAD+) activity, enabled by ALDH9A1 [experimental: PMID 10702312, PMID 2925663]
   4-trimethylammoniobutanal => 4-(trimethylammonio)butanoate [PMID 10702312, PMID 2925663]
   occurs in: cytoplasm [PMID 1799975]
   part of: carnitine biosynthetic process [PMID 10702312]
5. gamma-butyrobetaine dioxygenase activity, enabled by BBOX1 [direct assay: PMID 20599753]
   4-(trimethylammonio)butanoate => carnitine [PMID 20599753]
   part of: carnitine biosynthetic process [PMID 20599753]

Gene products: ALDH9A1, BBOX1, SHMT1, SLC25A45, TMLHE